superpathway of fucose and rhamnose degradation

Source: MetaCyc pathway diagram

Identifier: FUC-RHAMCAT-PWY

Processes:
1. α-L-rhamnopyranose => β-L-rhamnopyranose
   catalysed by: RhaU; RhaM
2. β-L-rhamnopyranose <=> keto-L-rhamnulose
   catalysed by: RhaA (needs or is activated by Mn2+) (inhibited by EDTA, L-rhamnitol, p-chloromercuribenzoate)
3. keto-L-rhamnulose => L-rhamnulofuranose
4. L-rhamnulofuranose + ATP => L-rhamnulose 1-phosphate + ADP + H+
   catalysed by: RhaK; RhaB
5. L-rhamnulose 1-phosphate <=> DHAP + (S)-lactaldehyde
   catalysed by: YulA; Caur_2283; RhaD (needs or is activated by K+, Zn2+) (inhibited by EDTA, L-rhamnitol 1-phosphate, p-mercuribenzoate, 8-hydroxyquinoline-5-sulfonic acid, o-phenanthroline, Li+, 2,2'-dipyridyl, Hg2+)
6. β-L-fucopyranose <=> α-L-fucopyranose
   catalysed by: FucU
7. α-L-fucopyranose <=> L-fuculose
   catalysed by: FucI (needs or is activated by Mn2+) (inhibited by Cd2+); FucI (needs or is activated by Mn2+, Co2+) (inhibited by galactitol, Cd2+, D-ribitol, L-arabinitol)
8. L-fuculose + ATP => ADP + H+ + L-fuculose 1-phosphate
   catalysed by: FucK
9. L-fuculose 1-phosphate <=> DHAP + (S)-lactaldehyde
   catalysed by: FucA (needs or is activated by Zn2+) (inhibited by phosphoglycolohydroxamate); fuculose-1-phosphate aldolase
10. NAD+ + (S)-lactaldehyde + H2O => 2 H+ + NADH + (S)-lactate
   catalysed by: NAD+-dependent L-lactaldehyde dehydrogenase; NAD(P)+ L-lactaldehyde dehydrogenase; Caur_2283; AldA (needs or is activated by a sulfhydryl group) (inhibited by iodoacetate, Cu2+, NADH, (S)-lactaldehyde); lactaldehyde dehydrogenase (inhibited by N-ethylmaleimide, iodoacetamide); L-lactaldehyde dehydrogenase; YulA
11. an electron-transfer quinone [plasma membrane] + (S)-lactate => pyruvate + an electron-transfer quinol [plasma membrane]
   catalysed by: LldD [plasma membrane] (needs or is activated by a phospholipid [plasma membrane], FMN [plasma membrane]) (inhibited by 2-hydroxy-3-butynoate [plasma membrane])
12. NADH + (S)-lactaldehyde + H+ <=> NAD+ + (S)-propane-1,2-diol
   catalysed by: FucO (needs or is activated by Fe2+) (inhibited by pyridine 3-aldehyde adenine dinucleotide, Zn2+, (S)-propane-1,2-diol, 3-acetyl pyridine adenine dinucleotide); RhaZ
